Organism: Mus musculus

Receptors in cell-cell communication lists:
- Adgrl3 (Adhesion G protein-coupled receptor L3): listed by CellChatDB v2; ADGRL signalling; cell-cell contact; PMID 25728924, 34022279, 27091502, 35907405

Ligand: Tenm3+Flrt3